Molecular mechanisms through which hUC-MSC-sec improves aged oocyte quality
BDNF secreted by mesenchymal stem cells improves aged oocyte quality and development potential by activating the ERK1/2 pathway. Jing Zhou, et al. Cell Commun Signal. 2025;23(NA). PMC11931864, F6

Molecular mechanisms through which hUC-MSC-sec improves aged oocyte quality. MSC-sec and its functional component BDNF improves the quality of aged oocytes by activating the ERK1/2 pathway to promote spindle assembly and maternal mRNA decay

Automatic matches of the figure's words to Homo sapiens gene names (unchecked): MSC, BDNF, DAZL, BTG4
